SSU1 (SGD:S000006013)
GO-CAM causal activity model. Organism: Saccharomyces cerevisiae S288C.

Annotated activities:
- SSU1 acts in sulfite transmembrane transport [PMID 10870099]
- SSU1 has sulfite transmembrane transporter activity [PMID 10870099]
Other statements:
- SSU1 (located in cell periphery) [PMID 26928762]
- SSU1 (located in endoplasmic reticulum) [PMID 26928762]
- SSU1 (located in plasma membrane) [PMID 9294463]